trans-feruloyl-CoA synthase
Rhea reaction RHEA:36251

Enzyme classification: EC 6.2.1.34, trans-feruloyl-CoA synthase
Equation: (E)-ferulate + ATP + CoA = (E)-feruloyl-CoA + AMP + diphosphate
Left side:
- (E)-ferulate [trans-ferulate]: CHEBI:29749; formula C10H9O4, charge -1; SMILES COc1cc(/C=C/C(=O)[O-])ccc1O
- ATP [ATP(4−)]: CHEBI:30616; formula C10H12N5O13P3, charge -4; SMILES Nc1ncnc2c1ncn2[C@@H]1O[C@H](COP(=O)([O-])OP(=O)([O-])OP(=O)([O-])[O-])[C@@H](O)[C@H]1O
- CoA [coenzyme A(4−)]: CHEBI:57287; formula C21H32N7O16P3S, charge -4; SMILES CC(C)(COP(=O)([O-])OP(=O)([O-])OC[C@H]1O[C@@H](n2cnc3c(N)ncnc32)[C@H](O)[C@@H]1OP(=O)([O-])[O-])[C@@H](O)C(=O)NCCC(=O)NCCS
Right side:
- (E)-feruloyl-CoA [trans-feruloyl-CoA(4−)]: CHEBI:87305; formula C31H40N7O19P3S, charge -4; SMILES COc1cc(/C=C/C(=O)SCCNC(=O)CCNC(=O)[C@H](O)C(C)(C)COP(=O)([O-])OP(=O)([O-])OC[C@H]2O[C@@H](n3cnc4c(N)ncnc43)[C@H](O)[C@@H]2OP(=O)([O-])[O-])ccc1O
- AMP [adenosine 5'-monophosphate(2−)]: CHEBI:456215; formula C10H12N5O7P, charge -2; SMILES Nc1ncnc2c1ncn2[C@@H]1O[C@H](COP(=O)([O-])[O-])[C@@H](O)[C@H]1O
- diphosphate [diphosphate(3−)]: CHEBI:33019; formula HO7P2, charge -3; SMILES O=P([O-])([O-])OP(=O)([O-])O
Reaction SMILES (left to right): COC1=C(O)C=CC(/C=C/C(=O)[O-])=C1.NC1=NC=NC2=C1N=CN2[C@@H]1O[C@H](COP(=O)([O-])OP(=O)([O-])OP(=O)([O-])[O-])[C@@H](O)[C@H]1O.CC(C)(COP(=O)([O-])OP(=O)([O-])OC[C@H]1O[C@@H](N2C=NC3=C2N=CN=C3N)[C@H](O)[C@@H]1OP(=O)([O-])[O-])[C@@H](O)C(=O)NCCC(=O)NCCS>>COC1=C(O)C=CC(/C=C/C(=O)SCCNC(=O)CCNC(=O)[C@H](O)C(C)(C)COP(=O)([O-])OP(=O)([O-])OC[C@H]2O[C@@H](N3C=NC4=C3N=CN=C4N)[C@H](O)[C@@H]2OP(=O)([O-])[O-])=C1.NC1=NC=NC2=C1N=CN2[C@@H]1O[C@H](COP(=O)([O-])[O-])[C@@H](O)[C@H]1O.O=P([O-])([O-])OP(=O)([O-])O
Status: approved, chemically balanced.
Gene Ontology function: GO:0050563 trans-feruloyl-CoA synthase activity
Cross-references: MetaCyc 6.2.1.34-RXN; KEGG R02194
Comment: Multi-step reaction: RHEA:72439 and RHEA:72443
Specific form of: a carboxylate + ATP + CoA = an acyl-CoA + AMP + diphosphate (RHEA:24336)

Enzymes curated in Swiss-Prot (14 proteins, 7 organisms):
- Amycolatopsis sp: fcs, Feruloyl-CoA synthase (Q9EY88; physiological direction left-to-right; experimental; PMID:11152072)
- Arabidopsis thaliana (Mouse-ear cress): 4CL1, 4-coumarate--CoA ligase 1 (Q42524; physiological direction left-to-right; experimental; PMID:10417722); 4CLL6, 4-coumarate--CoA ligase-like 6 (Q84P24; physiological direction left-to-right; experimental; PMID:24838974); 4CL4, 4-coumarate--CoA ligase 4 (Q9LU36; physiological direction left-to-right; experimental; PMID:14769935); 4CL3, 4-coumarate--CoA ligase 3 (Q9S777; physiological direction left-to-right; experimental; PMID:10417722)
- Nicotiana tabacum (Common tobacco): 4CL2, 4-coumarate--CoA ligase 2 (O24146; physiological direction left-to-right; experimental; PMID:26412334, PMID:8819324)
- Oryza sativa subsp. japonica (Rice): 4CL1, 4-coumarate--CoA ligase 1 (P17814; physiological direction left-to-right; experimental; PMID:21807887, PMID:23246835); 4CL2, 4-coumarate--CoA ligase 2 (Q42982; physiological direction left-to-right; experimental; PMID:21807887, PMID:23246835); 4CL4, 4-coumarate--CoA ligase 4 (Q67W82; physiological direction left-to-right; experimental; PMID:21807887, PMID:23246835); 4CL3, 4-coumarate--CoA ligase 3 (Q6ETN3; physiological direction left-to-right; experimental; PMID:21807887, PMID:23246835); 4CL5, 4-coumarate--CoA ligase 5 (Q6ZAC1; physiological direction left-to-right; experimental; PMID:21807887, PMID:23246835)
- Penicillium rubens (strain ATCC 28089 / DSM 1075 / NRRL 1951 / Wisconsin 54-1255) (Penicillium chrysogenum): phl, Phenylacetyl-CoA ligase (B6HVC6; physiological direction left-to-right; experimental; PMID:18834333)
- Petunia hybrida (Petunia): 4CL1, 4-coumarate:CoA ligase 1 (I3PB37; physiological direction left-to-right; experimental; PMID:22649270)
- Streptomyces sp: fcs, Feruloyl-CoA synthase (S5M744; physiological direction left-to-right; experimental; PMID:23840666)

Literature: PMID:26412334, PMID:31394723, PMID:21807887, PMID:14769935, PMID:22649270
